Organism: Pseudomonas aeruginosa PAO1
Location: Outer Membrane Vesicle
General function: generation of precursor metabolites and energy, cofactor biosynthetic process

Protein: heme d1 biosynthesis protein NirF cytochrome oxidase (nirF, PA0516)